Organism: Brucella anthropi (strain ATCC 49188 / DSM 6882 / CCUG 24695 / JCM 21032 / LMG 3331 / NBRC 15819 / NCTC 12168 / Alc 37) (Ochrobactrum anthropi)

Sub-pathway: L-homocysteine from S-adenosyl-L-homocysteine
Step 1 of 1: Adenosylhomocysteinase, gene ahcY (Oant_0822), UniProt A6WX40, EC 3.13.2.1
  S-adenosyl-L-homocysteine + H2O = L-homocysteine + adenosine [RHEA:21708]
  Cofactors: NAD(+)
  Location: Cytoplasm
  Evidence for the pathway: by sequence model

Pathway: L-homocysteine biosynthesis (amino-acid biosynthesis) in Brucella anthropi (strain ATCC 49188 / DSM 6882 / CCUG 24695 / JCM 21032 / LMG 3331 / NBRC 15819 / NCTC 12168 / Alc 37) (Ochrobactrum anthropi).
